Curated model of A. baumannii AYE (BioModels MODEL2406250007): Biomass and maintenance functions
Organism: Acinetobacter baumannii AYE
2 reactions.

1. ATP maintenance requirement (ATPM), EC 3.6.1.5, 3.6.3.34, 3.6.3.20, 3.6.3.53, 3.6.3.8, 3.6.3.32, 3.6.4.12, 3.6.3.48, 3.6.3.40, 3.6.3.9, 3.6.3.23, 3.6.3.22, 3.6.3.54, 3.6.3.1, 3.6.1.8, 3.6.3.29, 3.6.3.17, 3.6.3.50, 3.6.3.39, 3.6.3.19, 3.6.3.4, 3.6.3.35, 3.6.3.16, 3.6.4.4, 3.6.3.37, 3.6.4.8, 3.6.3.31, 3.6.3.6, 3.6.4.5, 3.6.3.52, 3.6.3.2, 3.6.3.14, 3.6.3.51, 3.6.3.25, 3.6.3.38, 3.6.3.33, 3.6.3.43, 3.6.4.10, 3.6.4.13, 3.6.3.3, 3.6.3.10, 3.6.3.24, 3.6.3.44, 3.6.3.15, 3.6.3.5, 3.6.1.3, 3.6.1.15, 3.6.4.2, 3.6.4.3, 3.6.3.42, 3.6.3.11, 3.6.3.28, 3.6.3.30, 3.6.4.1, 3.6.4.11, 3.6.3.47, 3.6.4.6, 3.6.3.36, 3.6.3.21, 3.6.3.12, 3.6.3.18, 3.6.3.26, 3.6.3.27, 3.6.3.7, 3.6.4.9, 3.6.4.7, 3.6.3.46, 3.6.3.41, 3.6.3.49
   ATP + H2O → ADP + H+ + Phosphate  (cytosol)

2. BIOMASS__3
   46 ATP + 0.03 Cav c + 0.02 Lipids c + 0.005 Lps c + 0.027 Peptido + 0.04 Phospholipid c + 0.6 protein + 0.19 RNA c → 46 ADP + Biomass: total + 46 Phosphate  (cytosol)